2-phenyl-4,4,5,5-tetramethylimidazoline-1-oxyl-3-oxide
Mesocricetus auratus, Comparative Toxicogenomics Database, MeSH C079391

2-phenyl-4,4,5,5-tetramethylimidazoline-1-oxyl-3-oxide results in increased activity of protein:
- CASP3 (PMID 20576500)
